Organism: Homo sapiens

## Function
High-affinity, low capacity permease involved in the transport of the cationic amino acids (arginine, lysine and ornithine) in non-hepatic tissues. May also function as an ecotropic retroviral leukemia receptor

Enzyme or complex: High affinity cationic amino acid transporter 1 (SLC7A1, UniProt P30825)